Caption: Multiple vesicular pathways deliver proteins to and from the vacuole. Resident vacuolar proteins are sent to the vacuole by several biosynthetic pathways, while proteins targeted for degradaton may be sent via endocytosis or autophagy. Biosynthetic pathways: The ALP pathway delivers cargo from the late Golgi to the vacuole. The CPY pathway also starts from the late Golgi, but traverses multivesicular bodies (MVBs) before reaching the vacuole. The CVT pathway delivers biosynthetic cargo from the cytosol to the vacuole in a process that has common components with autophagy. Trafficking pathways away from the vacuole may recycle membrane and proteins to the endocytic or CPY pathways. Degradative pathways: Endocytosis transports both soluble and membrane-bound cargo from the plasma membrane and extracellular space to the vacuole. Cargo progresses from early endosomes to late endosomes (multivesicular bodies) before reaching the vacuole. In macroautophagy, vesicles called autophagosomes engulf cytosolic material for degradation at the vacuole. In microautophagy, the vacuolar membrane itself forms invaginations which form vesicles that are then degraded at the vacuole.
Paper: The Yeast Lysosome-like Vacuole: Endpoint and Crossroads. Sheena Claire Li, et al. Biochim Biophys Acta. ;1793(4):650-663. PMC2906225, F2
Pathway figure: The Yeast Lysosome-like Vacuole: Endpoint and Crossroads
